Ortholog: bacitracin synthase 3
KEGG ortholog K16095
Symbol: bacC

Pathways:
- Nonribosomal peptide structures (map01054)

Functional classification:
- KEGG Orthology (KO) > Brite Hierarchies > Protein families: metabolism > Polyketide biosynthesis proteins
- Polyketide biosynthesis proteins > Nonribosomal peptide synthetase (NRPS) > Linear NRPS > Bacitracin synthetase

References:
- Konz D et al. The bacitracin biosynthesis operon of Bacillus licheniformis ATCC 10716: molecular characterization of three multi-modular peptide synthetases. Chem Biol 4:927-37 (1997) PMID:9427658
